One subsystem of Recon3D, a genome-scale metabolic model of Homo sapiens: 952 reactions and 90 genes (part 2 of 5).

- H2O + Trans7,10-Hexadecadienoyl Coenzyme A → CoA + H+ + 7Z,10Z-Hexadecadienoic Acid in the mitochondria. Hydrolysis of Trans7, 10-Hexadecadienoylcoa to 7Z, 10Z-Hexadecadienoic Acid, encoded by ACOT2 or ACOT7 or ACOT8 or ACOT13.
- 8 CoA + 6 FAD + 8 H2O + Linoelaidyl coenzyme A + 8 NAD+ → 9 Acetyl-CoA + 6 FADH2 + 8 H+ + 8 NADH in the mitochondria. Enoyl Coenzyme A Hydratase, encoded by ACAA1 or HSD17B10 or ACADVL or HADHA or ACADL or ACADM or ECHS1 or HADHB or HADH or ACAA2 or ACAD9.
- FAD + H2O + Octadecenoyl Coenzyme A → 3-Hydroxyoctadecenoyl Coenzyme A + FADH2 in the mitochondria. Fatty Acid Beta Oxidation (C18:1->C18:1Oh), Mitochondrial, encoded by ACADVL and HADHA.
- 3-Hydroxyoctadecenoyl Coenzyme A [mitochondria] ⇌ 3-Hydroxyoctadecenoyl Coenzyme A [cytosol]. Transport of 3-Hydroxyoctadecenoylcoa from Mitochondria into the Cytosol, encoded by DBI.
- 3-Hydroxyoctadecenoyl Coenzyme A + L-Carnitine ⇌ 3-Hydroxy-Octadecenoyl Carnitine + CoA in the cytosol. Production of 3-Hydroxyoctadecenoylcarnitinec, encoded by CPT1A or CPT1B or CPT1C.
- 3-Hydroxy-Octadecenoyl Carnitine [cytosol] → 3-Hydroxy-Octadecenoyl Carnitine [extracellular space]. Transport of 3-Hydroxy-Octadecenoyl Carnitine into Extra Cellular Space, no gene assigned.
- 5 CoA + 4 FAD + 5 H2O + 5 NAD+ + 11-Octadecenoyl Coenzyme A → 5 Acetyl-CoA + 4 FADH2 + 5 H+ + 5 NADH + Octanoyl-CoA (n-C8:0CoA) in the mitochondria. Beta Oxidation Fatty Acid, encoded by ACADS or ACADM.
- CoA + FAD + H2O + NAD+ + 11-Octadecenoyl Coenzyme A → Acetyl-CoA + FADH2 + H+ + Hexadecenoyl-CoA (n-C16:1CoA) + NADH in the mitochondria. Fatty Acid Beta Oxidation (C18:1->C16:1), Mitochondrial, encoded by ACADVL and HADHA and HADHB.
- CoA + FAD + H2O + Hexadecenoyl-CoA (n-C16:1CoA) + NAD+ → Acetyl-CoA + FADH2 + H+ + NADH + 7-Tetradecenoyl Coenzyme A in the mitochondria. Fatty Acid Beta Oxidation (C16:1->C14:1), Mitochondrial, encoded by ACADVL and HADHA and HADHB.
- FAD + H2O + 7-Tetradecenoyl Coenzyme A → 3-Hydroxy Tetradecenoyl-7 Coenzyme A + FADH2 in the mitochondria. Fatty Acid Beta Oxidation (C14:1->C14:1Oh), Mitochondrial, encoded by ACADVL and HADHA.
- 3-Hydroxy Tetradecenoyl-7 Coenzyme A [mitochondria] ⇌ 3-Hydroxy Tetradecenoyl-7 Coenzyme A [cytosol]. Transport of 3-Hydroxytetradecenoyl Coenzyme A from Mitochondria into Cytosol, encoded by DBI.
- 3-Hydroxy Tetradecenoyl-7 Coenzyme A + L-Carnitine ⇌ 3-Hydroxy Tetradecenoyl-7-Carnitine + CoA in the cytosol. Production of 3-Hydroxytetradecenoyl Carnitine, encoded by CPT1A or CPT1B or CPT1C.
- 3-Hydroxy Tetradecenoyl-7-Carnitine [cytosol] → 3-Hydroxy Tetradecenoyl-7-Carnitine [extracellular space]. Excretion of 3-Hydroxy Tetradecenoyl-7-Carnitine, no gene assigned.
- CoA + FAD + H2O + NAD+ + 7-Tetradecenoyl Coenzyme A → Acetyl-CoA + 5-Dodecenoyl Coenzyme A + FADH2 + H+ + NADH in the mitochondria. Fatty Acid Beta Oxidation (C14:1->C12:1), Mitochondrial, encoded by ACADVL and HADHA and HADHB.
- CoA + 5-Dodecenoyl Coenzyme A + FAD + H2O + NAD+ → Acetyl-CoA + 3-Decenoyl Coenzyme A + FADH2 + H+ + NADH in the mitochondria. Fatty Acid Beta Oxidation (C12:1->C10:1), Mitochondrial, encoded by ACADM and ECHS1 and HADH and ACAA2.
- FAD + H2O + Hexadecenoyl-CoA (n-C16:1CoA) → 3-Hydroxyhexadecenoyl Coenzyme A + FADH2 in the mitochondria. Production of 3-Hydroxyhexadecenoylcoa, encoded by ACADVL and HADHA.
- 3-Hydroxyhexadecenoyl Coenzyme A [mitochondria] ⇌ 3-Hydroxyhexadecenoyl Coenzyme A [cytosol]. Transport of 3-Hydroxyhexadecenoylcoa from Mitochondria into the Cytosol, encoded by DBI.
- 3-Hydroxyhexadecenoyl Coenzyme A + L-Carnitine ⇌ 3-Hydroxyhexadecenoylcarnitine + CoA in the cytosol. Production of 3-Hydroxyhexadecenoylcarnitine, encoded by CPT1A or CPT1B or CPT1C.
- 3-Hydroxyhexadecenoylcarnitine [cytosol] → 3-Hydroxyhexadecenoylcarnitine [extracellular space]. Transport of 3-Hydroxyhexadecenoyl Carnitine into Extra Cellular Space, no gene assigned.
- 4 CoA + 3 FAD + 4 H2O + Hexadecenoyl-CoA (n-C16:1CoA) + 4 NAD+ → 4 Acetyl-CoA + 3 FADH2 + 4 H+ + 4 NADH + Octanoyl-CoA (n-C8:0CoA) in the mitochondria. Beta oxidation  fatty acid, encoded by ACADS or ACADM.
- 9 CoA + Eicosatetranoyl coenzyme A + 5 FAD + 9 H2O + 9 NAD+ → 10 Acetyl-CoA + 5 FADH2 + 9 H+ + 9 NADH in the mitochondria. Enoyl Coenzyme A Hydratase, encoded by ACAA1 or HSD17B10 or ACADVL or HADHA or ACADL or ACADM or ECHS1 or HADHB or HADH or ACAA2 or ACAD9.
- CoA + Eicosatetranoyl coenzyme A + FAD + H2O + NAD+ → Acetyl-CoA + FADH2 + H+ + NADH + Stearidonyl coenzyme A in the mitochondria. Beta oxidation  fatty acid, encoded by ACADS or ACADM.
- 2 CoA + Docosa-4,7,10,13,16-pentaenoyl coenzyme A + 2 H2O + 2 NAD+ → 2 Acetyl-CoA + 2 H+ + Gamma-linolenoyl-CoA + 2 NADH in the mitochondria. Beta oxidation of fatty acid, encoded by ACADM or ACADS.
- 5 CoA + 5 H2O + Gamma-linolenoyl-CoA + 5 NAD+ + 2 O2 → 5 Acetyl-CoA + 2 Hydrogen peroxide + 5 H+ + 5 NADH + Octanoyl-CoA (n-C8:0CoA) in the mitochondria. Beta oxidation of fatty acid, encoded by ACADM or ACADS.
- CoA + FAD + H2O + Gamma-linolenoyl-CoA + NAD+ → 4,7,10-Hexadecatrienoyl Coenzyme A + Acetyl-CoA + FADH2 + H+ + NADH in the mitochondria. Fatty Acid Beta Oxidation (C18:3->C16:3), Mitochondrial, encoded by ACADVL and HADHA and HADHB.
- 4,7,10-Hexadecatrienoyl Coenzyme A + FAD → FADH2 + 2,4,7,10-Hexadecatetraenoyl Coenzyme A in the mitochondria. Fatty Acid Beta Oxidation (C16:3->C16:4), Mitochondrial, encoded by ACADVL.
- H+ + 2,4,7,10-Hexadecatetraenoyl Coenzyme A + NADPH → 3,7,10-Hexadecatrienoyl Coenzyme A + NADP+ in the mitochondria. Fatty Acid Beta Oxidation (C16:4->C16:3), Mitochondrial, encoded by DECR1.
- 3,7,10-Hexadecatrienoyl Coenzyme A → 2,7,10-Hexadecatrienoyl Coenzyme A in the mitochondria. Isomerization (C16:3), Mitochondrial, encoded by ECI1.
- 2,7,10-Hexadecatrienoyl Coenzyme A + CoA + H2O + NAD+ → Acetyl-CoA + H+ + NADH + 5,8-Tetradecadienoyl Coenzyme A in the mitochondria. Fatty Acid Beta Oxidation (C16:3->C14:2), Mitochondrial, encoded by HADHA and HADHB.
- CoA + FAD + H2O + NAD+ + 5,8-Tetradecadienoyl Coenzyme A → 3,6-Dodecadienoyl Coenzyme A + Acetyl-CoA + FADH2 + H+ + NADH in the mitochondria. Fatty Acid Beta Oxidation (C14:2->C12:2), Mitochondrial, encoded by ACADVL and HADHA and HADHB.
- 3,6-Dodecadienoyl Coenzyme A → 2,6-Dodecadienoyl Coenzyme A in the mitochondria. Isomerization (C12:2), Mitochondrial, encoded by ECI1.
- 2,6-Dodecadienoyl Coenzyme A + CoA + H2O + NAD+ → Acetyl-CoA + 4-Decenoyl Coenzyme A + H+ + NADH in the mitochondria. Fatty Acid Beta Oxidation (C12:2->C10:1), Mitochondrial, encoded by ECHS1 and HADH and ACAA2.
- 4-Decenoyl Coenzyme A + O2 → 2,4-Decadienoyl Coenzyme A + Hydrogen peroxide in the mitochondria. Acyl Coenzyme A Oxidase, encoded by ACOX1.
- 2,4-Decadienoyl Coenzyme A + H+ + NADPH → 3-Decenoyl Coenzyme A + NADP+ in the mitochondria. Reduction (C10:2->C10:1), Mitochondrial, encoded by DECR1.
- 2,4-Decadienoyl Coenzyme A + H+ + NADH → 3-Decenoyl Coenzyme A + NAD+ in the mitochondria. 2, 4-Dienoyl Coenzyme A Reductase (NADPH), encoded by DECR1 or DECR2.
- 4-Decenoyl Coenzyme A + FAD → 2,4-Decadienoyl Coenzyme A + FADH2 in the mitochondria. Fatty Acid Beta Oxidation (C10:1->C10:2), Mitochondrial, encoded by ACOX1 or ACADM.
- CoA + Docosa-4,7,10,13,16-pentaenoyl coenzyme A + H2O + NAD+ + O2 → Acetyl-CoA + Hydrogen peroxide + H+ + NADH + Timnodonyl coenzyme A in the mitochondria. Beta oxidation of long chain fatty acid, encoded by ACADS or ACADM.
- Docosa-4,7,10,13,16-pentaenoyl coenzyme A + FAD → 2,4,7,10,13,16-Docosahexenoyl Coenzyme A + FADH2 in the mitochondria. Fatty Acid Beta Oxidation (C22:5->C22:6), Mitochondrial, encoded by ACADVL.
- 2,4,7,10,13,16-Docosahexenoyl Coenzyme A + H+ + NADPH → 3,7,10,13,16-Docosapentenoyl Coenzyme A + NADP+ in the mitochondria. Fatty Acid Beta Oxidation (C22:6->C22:5), Mitochondrial, encoded by DECR1.
- 3,7,10,13,16-Docosapentenoyl Coenzyme A → 2,7,10,13,16-Docosapentenoyl Coenzyme A in the mitochondria. Isomerization (C22:5), Mitochondrial, encoded by ECI1.
- 2,7,10,13,16-Docosapentenoyl Coenzyme A + CoA + H2O + NAD+ → Acetyl-CoA + 5,8,11,14-Eicosatetraenoyl Coenzyme A + H+ + NADH in the mitochondria. Fatty Acid Beta Oxidation (C22:5->C20:4), Mitochondrial, encoded by HADHA and HADHB.
- CoA + 5,8,11,14-Eicosatetraenoyl Coenzyme A + FAD + H2O + NAD+ → 3,6,9,12-Octadecatetraenoyl Coenzyme A + Acetyl-CoA + FADH2 + H+ + NADH in the mitochondria. Fatty Acid Beta Oxidation (C20:4->C18:4), Mitochondrial, encoded by ACADVL and HADHA and HADHB.
- 3,6,9,12-Octadecatetraenoyl Coenzyme A → 2,6,9,12-Octadecatetraenoyl Coenzyme A in the mitochondria. Isomerization of (C18:4), Mitochondrial, encoded by ECI1.
- 2,6,9,12-Octadecatetraenoyl Coenzyme A + CoA + H2O + NAD+ → 4,7,10-Hexadecatrienoyl Coenzyme A + Acetyl-CoA + H+ + NADH in the mitochondria. Fatty Acid Beta Oxidation (C18:4->C16:3), Mitochondrial, encoded by HADHA and HADHB.
- 10 CoA + Docosa-4,7,10,13,16-pentaenoyl coenzyme A + 5 FAD + 10 H2O + 10 NAD+ → 11 Acetyl-CoA + 5 FADH2 + 10 H+ + 10 NADH in the mitochondria. Enoyl Coenzyme A Hydratase, encoded by ACAA1 or HSD17B10 or ACADVL or HADHA or ACADL or ACADM or ECHS1 or HADHB or HADH or ACAA2 or ACAD9.
- 5 CoA + 4 FAD + 5 H2O + 5 NAD+ + Octadecenoyl-CoA (n-C18:1CoA) → 5 Acetyl-CoA + 4 FADH2 + 5 H+ + 5 NADH + Octanoyl-CoA (n-C8:0CoA) in the mitochondria. Beta oxidation  fatty acid, encoded by ACADM or ACADS.
- FAD + Octadecenoyl-CoA (n-C18:1CoA) → Trans,Cis-Octadeca-2,9-Dienoyl Coenzyme A + FADH2 in the mitochondria. Long-Chain-Acyl Coenzyme A Dehydrogenase, encoded by ACADL.
- Trans,Cis-Octadeca-2,9-Dienoyl Coenzyme A + H2O → (S)-3-Hydroxyoleyleoyl Coenzyme A in the mitochondria. Long-Chain-Acyl Coenzyme A Dehydrogenase, encoded by HADHA and EHHADH and ECHS1.
- (S)-3-Hydroxyoleyleoyl Coenzyme A + NAD+ → 3-Oxooleoyl Coenzyme A + H+ + NADH in the mitochondria. Long-Chain-Acyl Coenzyme A Dehydrogenase, encoded by (HSD17B10 and EHHADH and HSD17B4) or (HADH and EHHADH and HSD17B4).
- 3-Oxooleoyl Coenzyme A + CoA → 7Z-Hexadecenoyl Coenzyme A + Acetyl-CoA in the mitochondria. Acetyl Coenzyme A C-Acyltransferase, encoded by HADHA or HADHB or ACAA2.
- 7Z-Hexadecenoyl Coenzyme A + FAD → Trans,Cis-Hexadeca-2,7-Dienoyl Coenzyme A + FADH2 in the mitochondria. Medium-Chain Acyl Coenzyme A Dehydrogenase, encoded by ACADVL or ACADL or ACADM or ACAD9.
- Trans,Cis-Hexadeca-2,7-Dienoyl Coenzyme A + H2O → (S)-3-Hydroxy-7-Hexadecenoyl Coenzyme A in the mitochondria. Enoyl Coenzyme A Hydratase, encoded by HADHA or ECHS1.
- (S)-3-Hydroxy-7-Hexadecenoyl Coenzyme A + NAD+ → 3-Oxo-7-Hexadecenoyl Coenzyme A + H+ + NADH in the mitochondria. 3-Hydroxyacyl Coenzyme A Dehydrogenase, encoded by HSD17B10 or HADHA or HADH.
- 3-Oxo-7-Hexadecenoyl Coenzyme A + CoA → 5Z-Tetradecenoyl Coenzyme A + Acetyl-CoA in the mitochondria. Acetyl Coenzyme A C-Acyltransferase, encoded by HADHA or HADHB or ACAA2.
- 5Z-Tetradecenoyl Coenzyme A + FAD → Trans,Cis-Myristo-2,5-Dienoyl Coenzyme A + FADH2 in the mitochondria. Medium-Chain Acyl Coenzyme A Dehydrogenase, encoded by ACADVL or ACADL or ACADM or ACAD9.
- Trans,Cis-Myristo-2,5-Dienoyl Coenzyme A + H2O → Cis-(3S)-Hydroxytetradec-5-Enoyl Coenzyme A in the mitochondria. Enoyl Coenzyme A Hydratase, encoded by HADHA or ECHS1.
- Cis-(3S)-Hydroxytetradec-5-Enoyl Coenzyme A + NAD+ → 3-Oxomyrist-5-Enoyl Coenzyme A + H+ + NADH in the mitochondria. 3-Hydroxyacyl Coenzyme A Dehydrogenase, encoded by HSD17B10 or HADHA or HADH.
- 3-Oxomyrist-5-Enoyl Coenzyme A + CoA → Acetyl-CoA + 3-dodecenoyl CoA in the mitochondria. Acetyl Coenzyme A C-Acyltransferase, encoded by HADHA or HADHB or ACAA2.
- 3-Oxooleoyl Coenzyme A + CoA → Acetyl-CoA + Hexadecenoyl-CoA (n-C16:1CoA) in the mitochondria. Long-Chain-Acyl Coenzyme A Dehydrogenase, encoded by (ACAA2 and HADHB) or (HADHB and ACAA1).
- CoA + FAD + H2O + NAD+ + Stearoyl-CoA (n-C18:0CoA) → Acetyl-CoA + FADH2 + H+ + NADH + Palmitoyl-CoA (n-C16:0CoA) in the mitochondria. Beta oxidation of long chain fatty acid, encoded by ACADM or ACADM or ACADS or ACADS.
- Arachidyl coenzyme A + CoA + FAD + H2O + NAD+ → Acetyl-CoA + FADH2 + H+ + NADH + Stearoyl-CoA (n-C18:0CoA) in the mitochondria. Beta oxidation of long chain fatty acid, encoded by ACADS or ACADM.
- 7Z-Hexadecenoyl Coenzyme A + L-Carnitine ⇌ CoA + Trans-Hexadec-2-enoyl carnitine in the cytosol. Carnitine O-Palmitoyltransferase, encoded by CPT1A or CPT1C or CPT1B.
- L-Carnitine + Stearoyl-CoA (n-C18:0CoA) ⇌ CoA + Stearoylcarnitine in the cytosol. Carnitine O-stearoyl transferase, encoded by CPT1B or CPT1B or CPT1C or CPT1B or CPT1A or CPT1B.
- Stearoylcarnitine [cytosol] ⇌ Stearoylcarnitine [mitochondria]. C180 transport into the mitochondria, encoded by SLC25A20.
- L-Carnitine + Octadecenoyl-CoA (n-C18:1CoA) ⇌ CoA + Octadecenoyl carnitine in the cytosol. Carnitine octadecenoyl transferase, encoded by CPT1C or CPT1B or CPT1A or CPT1B or CPT1B or CPT1B.
- Octadecenoyl carnitine [cytosol] ⇌ Octadecenoyl carnitine [mitochondria]. C181 transport into the mitochondria, encoded by SLC25A20.
- 13Z-Octadecenoyl Coenzyme A + L-Carnitine ⇌ CoA + Octadecenoyl carnitine in the cytosol. Carnitine O-Palmitoyltransferase, encoded by CPT1A or CPT1C or CPT1B.
- C20:4-CoA + L-Carnitine ⇌ C20:4 carnitine + CoA in the cytosol. Carnitine C20:4 transferase, encoded by CPT1A or CPT1B or CPT1B or CPT1B or CPT1B or CPT1C.
- C20:4 carnitine [cytosol] ⇌ C20:4 carnitine [mitochondria]. Arachidonic acid transport into the mitochondria, encoded by SLC25A20.
- Cervonyl coenzyme A + L-Carnitine ⇌ Cervonyl carnitine + CoA in the cytosol. Carnitine C22:6 transferase, encoded by CPT1C or CPT1B or CPT1A or CPT1B or CPT1B or CPT1B.
- Cervonyl carnitine [cytosol] ⇌ Cervonyl carnitine [mitochondria]. C226 transport into the mitochondria, no gene assigned.
- Clupanodonyl CoA + L-Carnitine ⇌ Clupanodonyl carnitine + CoA in the cytosol. Carnitine O-palmitoyltransferase, encoded by CPT1B or CPT1B or CPT1B or CPT1C or CPT1A or CPT1B.
- Clupanodonyl carnitine [cytosol] ⇌ Clupanodonyl carnitine [mitochondria]. Transport into the mitochondria (carnitine), encoded by SLC25A20.
- Acetyl-CoA + L-Carnitine ⇌ O Acetylcarnitine + CoA in the cytosol. Carnitine O acetyltransferase (EC 2.3.1.7), encoded by CRAT.
- L-Carnitine + Docosa-4,7,10,13,16-pentaenoyl coenzyme A ⇌ CoA + Docosa-4,7,10,13,16-pentaenoyl carnitine in the cytosol. Carnitine O-palmitoyltransferase, encoded by CPT1B or CPT1B or CPT1B or CPT1C or CPT1A or CPT1B.
- Docosa-4,7,10,13,16-pentaenoyl carnitine [cytosol] ⇌ Docosa-4,7,10,13,16-pentaenoyl carnitine [mitochondria]. Transport into the mitochondria (carnitine), encoded by SLC25A20.
- L-Carnitine + Dihomo-gamma-linolenyl coenzyme A ⇌ CoA + Dihomo-gamma-linolenyl carnitine in the cytosol. Carnitine O-palmitoyltransferase, encoded by CPT1B or CPT1B or CPT1B or CPT1C or CPT1A or CPT1B.
- Dihomo-gamma-linolenyl carnitine [cytosol] ⇌ Dihomo-gamma-linolenyl carnitine [mitochondria]. Transport into the mitochondria (carnitine), encoded by SLC25A20.
- L-Carnitine + Eicosatetranoyl coenzyme A ⇌ CoA + Eicosatetranoyl carnitine in the cytosol. Carnitine O-palmitoyltransferase, encoded by CPT1B or CPT1B or CPT1B or CPT1C or CPT1A or CPT1B.
- Eicosatetranoyl carnitine [cytosol] ⇌ Eicosatetranoyl carnitine [mitochondria]. Transport into the mitochondria (carnitine), encoded by SLC25A20.
- L-Carnitine + Heptadecanoyl coa ⇌ CoA + Heptadecanoyl carnitine in the cytosol. Carnitine fatty-acyl transferase, encoded by CPT1B or CPT1B or CPT1A or CPT1C or CPT1B.
- Heptadecanoyl carnitine [cytosol] ⇌ Heptadecanoyl carnitine [mitochondria]. Heptadecanoate transport into the mitochondria, encoded by SLC25A20.
- L-Carnitine + Linoleic coenzyme A ⇌ CoA + Linoleyl carnitine in the cytosol. Carnitine O-palmitoyltransferase, encoded by CPT1B or CPT1B or CPT1B or CPT1C or CPT1A or CPT1B.
- Linoleyl carnitine [cytosol] ⇌ Linoleyl carnitine [mitochondria]. Transport into the mitochondria (carnitine), encoded by SLC25A20.
- L-Carnitine + Stearidonyl coenzyme A ⇌ CoA + Stearidonyl carnitine in the cytosol. Carnitine O-palmitoyltransferase, encoded by CPT1B or CPT1B or CPT1B or CPT1C or CPT1A or CPT1B.
- Stearidonyl carnitine [cytosol] ⇌ Stearidonyl carnitine [mitochondria]. Transport into the mitochondria (carnitine), encoded by SLC25A20.
- L-Carnitine + Tetracosapentaenoyl coenzyme A, n-3 ⇌ CoA + Tetracosapentaenoyl carnitine in the cytosol. Carnitine O-palmitoyltransferase, encoded by CPT1B or CPT1B or CPT1B or CPT1C or CPT1A or CPT1B.
- Tetracosapentaenoyl carnitine [cytosol] ⇌ Tetracosapentaenoyl carnitine [mitochondria]. Transport into the mitochondria (carnitine), encoded by SLC25A20.
- L-Carnitine + Tetracosapentaenoyl coenzyme A, n-6 ⇌ CoA + Tetracosapentaenoyl carnitine in the cytosol. Carnitine O-palmitoyltransferase, encoded by CPT1B or CPT1B or CPT1B or CPT1C or CPT1A or CPT1B.
- Tetracosapentaenoyl carnitine [cytosol] ⇌ Tetracosapentaenoyl carnitine [mitochondria]. Transport into the mitochondria (carnitine), encoded by SLC25A20.
- L-Carnitine + Timnodonyl coenzyme A ⇌ CoA + Timnodonyl carnitine in the cytosol. Carnitine O-palmitoyltransferase, encoded by CPT1B or CPT1B or CPT1B or CPT1C or CPT1A or CPT1B.
- Timnodonyl carnitine [cytosol] ⇌ Timnodonyl carnitine [mitochondria]. Transport into the mitochondria (carnitine), encoded by SLC25A20.
- L-Carnitine + Tetradecadienoyl Coenzyme A ⇌ CoA + Tetradecadienoyl Carnitine in the cytosol. Production of Tetradecadienoylcarnitine, encoded by CPT1A or CPT1B or CPT1C.
- Tetradecadienoyl Carnitine [cytosol] → Tetradecadienoyl Carnitine [extracellular space]. Transport of Tetradecadienoyl Carnitine into Extra Cellular Space, no gene assigned.
- 3-Hydroxyoctadecadienoyl Coenzyme A + L-Carnitine ⇌ 3-Hydroxyoctadecadienoylcarnitine + CoA in the cytosol. Production of 3-Hydroxyoctadecadienoylcarnitine, encoded by CPT1A or CPT1B or CPT1C.
- 3-Hydroxyoctadecadienoylcarnitine [cytosol] → 3-Hydroxyoctadecadienoylcarnitine [extracellular space]. Transport of 3-Hydroxyoctadecadienoyl Carnitine into Extra Cellular Space, no gene assigned.
- L-Carnitine + Decadienoyl Coenzyme A ⇌ CoA + Decadienoyl Carnitine in the cytosol. Production of Decadienoylcarnitine, encoded by CPT1A or CPT1B or CPT1C.
- Decadienoyl Carnitine [cytosol] → Decadienoyl Carnitine [extracellular space]. Transport of Decadienoyl Carnitine into the Extra Cellular Space, no gene assigned.
- L-Carnitine + Dodecanoyl-CoA (n-C12:0CoA) ⇌ CoA + Lauroyl Carnitine in the cytosol. Production of Dodecanoylcarnitine, encoded by CPT1A or CPT1B or CPT1C.
- Lauroyl Carnitine [cytosol] → Lauroyl Carnitine [extracellular space]. Transport of Lauroyl Carnitine into Extra Cellular Space, no gene assigned.
- L-Carnitine + Trans-Dodec-2-enoyl-CoA ⇌ CoA + Dodecenoyl Carnitine in the cytosol. Production of Dodecenoylcarnitine, encoded by CPT1A or CPT1B or CPT1C.
- Dodecenoyl Carnitine [cytosol] → Dodecenoyl Carnitine [extracellular space]. Transport of Dodecenoyl Carnitine into Extra Cellular Space, no gene assigned.
- Trans-2-Methylbut-2-enoyl-CoA + L-Carnitine ⇌ Tiglyl carnitine; (E)-2-methylbut-2-enoyl carnitin + CoA in the cytosol. Production of tiglylcarnitine, encoded by CPT1A or CPT1B or CPT1C.
- Tiglyl carnitine; (E)-2-methylbut-2-enoyl carnitin [cytosol] → Tiglyl carnitine; (E)-2-methylbut-2-enoyl carnitin [extracellular space]. Transport of tiglyl carnitine into the extra cellular fluid, no gene assigned.
- Adipoyl-CoA; 5-Carboxypentanoyl-CoA + L-Carnitine ⇌ Adipoyl carnitine; 5-Carboxypentanoyl carnitine + CoA in the cytosol. Production of adipoylcarnitine, encoded by CPT1A or CPT1B or CPT1C.
- Adipoyl carnitine; 5-Carboxypentanoyl carnitine [peroxisome/glyoxysome] ⇌ Adipoyl carnitine; 5-Carboxypentanoyl carnitine [cytosol]. Transport of adipoyl carnitine into cytosol, encoded by SLC25A20.
- Adipoyl carnitine; 5-Carboxypentanoyl carnitine [cytosol] → Adipoyl carnitine; 5-Carboxypentanoyl carnitine [extracellular space]. Transport of adipoyl carnitine into the extra cellular fluid, no gene assigned.
- L-Carnitine + Octanoyl-CoA (n-C8:0CoA) ⇌ Octanoyl carnitine + CoA in the cytosol. Production of octanoylcarnitine, encoded by CPT1A or CPT1B or CPT1C.
- Octanoyl carnitine [cytosol] → Octanoyl carnitine [extracellular space]. Transport of octanoyl carnitine into the extra cellular space, no gene assigned.
- Dodecanedioyl Coenzyme A + L-Carnitine ⇌ Dodecanedioyl Carnitine + CoA in the cytosol. Formation of Dodecanedioyl Carnitine, encoded by CPT1A or CPT1B or CPT1C.
- Dodecanedioyl Carnitine [cytosol] → Dodecanedioyl Carnitine [extracellular space]. Excretion of Dodecanedioyl Carnitine, no gene assigned.
- Dodecanedioyl Carnitine [peroxisome/glyoxysome] ⇌ Dodecanedioyl Carnitine [cytosol]. Transport of Dodecanedioyl Carnitine into Cytosol, encoded by SLC25A20.
- L-Carnitine + Malonyl CoA ⇌ Malonyl Carnitine + CoA in the cytosol. Malonylcoa->Malonylcarnitine, encoded by CPT1A or CPT1B or CPT1C.
- Malonyl Carnitine [cytosol] → Malonyl Carnitine [extracellular space]. Transport of Malonyl Carnitine into Extra Cellular Space, no gene assigned.
- L-Carnitine + Succinyl-CoA ⇌ Succinyl carnitine + CoA in the cytosol. Succ->C4Dcc, encoded by CPT1A or CPT1B or CPT1C.
- Succinyl carnitine [peroxisome/glyoxysome] ⇌ Succinyl carnitine [cytosol]. Transport of succinyl carnitine into cytosol, encoded by SLC25A20.
- Succinyl carnitine [cytosol] → Succinyl carnitine [extracellular space]. Transport of succinyl carnitine into the extra cellular space, no gene assigned.
- L-Carnitine + 11-Octadecenoyl Coenzyme A ⇌ CoA + 11-octadecenoyl carnitine in the cytosol. Transport of 11-Octadecenoyl Carnitine into the Mitochondrial Matrix, encoded by CPT1A or CPT1B or CPT1C.
- 11-octadecenoyl carnitine [cytosol] ⇌ 11-octadecenoyl carnitine [mitochondria]. Transport of 11-octadecenoyl carnitine into the mitochondrial matrix, encoded by SLC25A20.
- L-Carnitine + Octadecenoyl Coenzyme A ⇌ CoA + Octadecenoyl Carnitine (Hypothetical, Position Of Double Bond Unknown) in the cytosol. Transport of Octadecenoyl Coenzyme A into Mitochondrial Matrix, encoded by CPT1A or CPT1B or CPT1C.
- Octadecenoyl Carnitine (Hypothetical, Position Of Double Bond Unknown) [cytosol] ⇌ Octadecenoyl Carnitine (Hypothetical, Position Of Double Bond Unknown) [mitochondria]. Transport of Octadecenoyl Coenzyme A into Mitochondrial Matrix, encoded by SLC25A20.
- 5Z-Tetradecenoyl Coenzyme A + L-Carnitine ⇌ Tetradecenoylcarnitine(9) + CoA in the cytosol. Carnitine O-Palmitoyltransferase, encoded by CPT1A or CPT1C or CPT1B.
- 10Z-Heptadecenoyl Coenzyme A + L-Carnitine ⇌ Heptadecenoylcarnitine(7) + CoA in the cytosol. Carnitine O-Palmitoyltransferase, encoded by CPT1A or CPT1C or CPT1B.
- 13Z-Eicosenoyl Coenzyme A + L-Carnitine ⇌ Eicosenoylcarnitine(7) + CoA in the cytosol. Carnitine O-Palmitoyltransferase, encoded by CPT1A or CPT1C or CPT1B.
- 9Z-Eicosenoyl Coenzyme A + L-Carnitine ⇌ Eicosenoylcarnitine(11) + CoA in the cytosol. Carnitine O-Palmitoyltransferase, encoded by CPT1A or CPT1C or CPT1B.
- Cis-13-docosenoyl-CoA + L-Carnitine ⇌ Docosenoylcarnitine + CoA in the cytosol. Carnitine O-Palmitoyltransferase, encoded by CPT1A or CPT1C or CPT1B.
- L-Carnitine + Vaccenyl coenzyme A ⇌ CoA + Vaccenyl carnitine in the cytosol. Carnitine O-palmitoyltransferase, encoded by CPT1A or CPT1C or CPT1B.
- 9E-Octadecenoic Acid + L-Carnitine ⇌ CoA + Elaidic carnitine in the cytosol. Carnitine O-Palmitoyltransferase, encoded by CPT1A or CPT1C or CPT1B.
- L-Carnitine + Trans-Octadec-2-enoyl-CoA ⇌ CoA + Elaidic carnitine in the cytosol. Carnitine O-palmitoyltransferase, encoded by CPT1B or CPT1B or CPT1B or CPT1C or CPT1A or CPT1B.
- Elaidic carnitine [cytosol] ⇌ Elaidic carnitine [mitochondria]. Transport into the mitochondria (carnitine), encoded by SLC25A20.
- Octadecatrienoylcarnitine + CoA ⇌ L-Carnitine + Alpha-Linolenoyl-CoA in the cytosol. Carnitine O-Palmitoyltransferase, encoded by CPT1A or CPT1C or CPT1B.
- Cis,cis-11,14-eicosadienoyl-CoA + L-Carnitine ⇌ 11Z,14Z-Eicosadienoylcarnitine + CoA in the cytosol. Carnitine O-Palmitoyltransferase, encoded by CPT1A or CPT1C or CPT1B.
- 13Z,16Z-Docosadienoyl Coenzyme A + L-Carnitine ⇌ 13Z,16Z-Docosadienoylcarnitine + CoA + H+ in the cytosol. Carnitine O-Palmitoyltransferase, encoded by CPT1A or CPT1C or CPT1B.
- Adrenyl coenzyme A + L-Carnitine ⇌ Adrenyl carnitine + CoA in the cytosol. Carnitine O-palmitoyltransferase, encoded by CPT1B or CPT1B or CPT1B or CPT1C or CPT1A or CPT1B.
- Adrenyl carnitine [cytosol] ⇌ Adrenyl carnitine [mitochondria]. Transport into the mitochondria (carnitine), encoded by SLC25A20 or SLC25A20.
- Arachidyl coenzyme A + L-Carnitine ⇌ Arachidyl carnitine + CoA in the cytosol. Carnitine transferase, encoded by CPT1B or CPT1A or CPT1B or CPT1B or CPT1B or CPT1C.
- Arachidyl carnitine [cytosol] ⇌ Arachidyl carnitine [mitochondria]. Transport into the mitochondria (carnitine), encoded by SLC25A20.
- L-Carnitine + 4,8 dimethylnonanoyl-CoA ⇌ CoA + 4,8 dimethylnonanoyl carnitine in the cytosol. DMNONCOACRNCPT1, no gene assigned.
- 4,8 dimethylnonanoyl carnitine [cytosol] ⇌ 4,8 dimethylnonanoyl carnitine [mitochondria]. 4,8 dimethylnonanoyl crn transport, no gene assigned.
- L-Carnitine + Decanoyl-CoA (n-C10:0CoA) ⇌ Decanoyl Carnitine + CoA in the cytosol. Production of Decanoylcarnitine, encoded by CPT1A or CPT1B or CPT1C.
- Decanoyl Carnitine [cytosol] → Decanoyl Carnitine [extracellular space]. Transport of Decanoyl Carnitine into Extra Cellular Space, no gene assigned.
- Decenoyl Coenzyme A + L-Carnitine ⇌ Decenoyl Carnitine + CoA in the cytosol. Production of Decenoylcarnitine, encoded by CPT1A or CPT1B or CPT1C.
- Decenoyl Carnitine [cytosol] → Decenoyl Carnitine [extracellular space]. Transport of Decenoyl Carnitine into Extra Cellular Space, no gene assigned.
- L-Carnitine + Sebacoyl Coenzyme A ⇌ Sebacoyl carnitine; decanedioyl carnitin + CoA in the cytosol. Production of sebacoylcarnitine, encoded by CPT1A or CPT1B or CPT1C.
- Sebacoyl carnitine; decanedioyl carnitin [cytosol] → Sebacoyl carnitine; decanedioyl carnitin [extracellular space]. Transport of sebacoyl carnitine into extra cellular space, no gene assigned.
- Sebacoyl carnitine; decanedioyl carnitin [peroxisome/glyoxysome] ⇌ Sebacoyl carnitine; decanedioyl carnitin [cytosol]. Transport of sebacoyl carnitine into cytosol, encoded by SLC25A20.
- L-Carnitine + Tetradecanoyl-CoA (n-C14:0CoA) ⇌ CoA + Tetradecanoyl carnitine in the cytosol. Carnitine O-palmitoyltransferase, encoded by CPT1A or CPT1B or CPT1C.
- Tetradecanoyl carnitine [cytosol] ⇌ Tetradecanoyl carnitine [mitochondria]. Transport into the mitochondria (carnitine), encoded by SLC25A20.
- Tetradecanoyl carnitine [cytosol] → Tetradecanoyl carnitine [extracellular space]. Transport of myristoyl carnitine into extra cellular space, no gene assigned.
- 9E-Tetradecenoyl Coenzyme A + L-Carnitine + 2 H+ ⇌ CoA + Tetradecanoyl carnitine in the cytosol. Carnitine O-Palmitoyltransferase, encoded by CPT1A or CPT1C or CPT1B.
- L-Carnitine + Tetradecenoyl-CoA;(2E)-Tetradecenoyl-CoA ⇌ CoA + Tetradecenoyl Carnitine in the cytosol. Production of Tetradecenoylcarnitine, encoded by CPT1A or CPT1B or CPT1C.
- Tetradecenoyl Carnitine [cytosol] → Tetradecenoyl Carnitine [extracellular space]. Transport of Tetradecenoyl Carnitine into Extra Cellular Space, no gene assigned.
- L-Carnitine + Hexadecanedioyl Coenzyme A ⇌ Hexadecanedioic Acid Mono-L-Carnitine Ester + CoA in the cytosol. Production of Hexadecanedioylcarnitine, encoded by CPT1A or CPT1B or CPT1C.
- Hexadecanedioic Acid Mono-L-Carnitine Ester [cytosol] → Hexadecanedioic Acid Mono-L-Carnitine Ester [extracellular space]. Transport of Hexadecanedioic Acid Mono-L-Carnitine Ester into Extra Cellular Space, no gene assigned.
- L-Carnitine + Propanoyl-CoA ⇌ CoA + Propionyl-carnitine in the cytosol. Production of propionylcarnitine, encoded by CPT1A or CPT1B or CPT1C.
- Propionyl-carnitine [cytosol] ⇌ Propionyl-carnitine [mitochondria]. Transport into the mitochondria from cytosol (carnitine), encoded by SLC25A20.
- (R)-3-Hydroxybutyryl-CoA + L-Carnitine ⇌ 3-hydroxy butyryl carnitine + CoA in the cytosol. Production of 3-hydroxybytyryl carnitinec, encoded by CPT1A or CPT1B or CPT1C.
- 3-hydroxy butyryl carnitine [cytosol] → 3-hydroxy butyryl carnitine [extracellular space]. Transport of 3-hydroxy butyryl carnitine into extra cellular space, no gene assigned.
- L-Carnitine + Isovaleryl-CoA ⇌ CoA + Isovaleryl carnitine in the cytosol. Production of isovalerylcarnitine, encoded by CPT1A or CPT1B or CPT1C.
- Isovaleryl carnitine [cytosol] → Isovaleryl carnitine [extracellular space]. Transport of isovaleryl carnitine into the extra cellular space, no gene assigned.
- Octenoyl Coenzyme A + L-Carnitine ⇌ Octenoyl Carnitine + CoA in the cytosol. Production of Ocetenoylcarnitine, encoded by CPT1A or CPT1B or CPT1C.
- Octenoyl Carnitine [cytosol] → Octenoyl Carnitine [extracellular space]. Transport of Octenoyl Carnitine into the Extra Cellular Space, no gene assigned.
- L-Carnitine + Suberyl-CoA; octadioyl-CoA ⇌ Suberyl carnitine; octanedioyl carnitine + CoA in the cytosol. Production of suberylcarnitine, encoded by CPT1A or CPT1B or CPT1C.
- Suberyl carnitine; octanedioyl carnitine [peroxisome/glyoxysome] ⇌ Suberyl carnitine; octanedioyl carnitine [cytosol]. Transport of suberyl carnitine into cytosol, encoded by SLC25A20.
- Suberyl carnitine; octanedioyl carnitine [cytosol] → Suberyl carnitine; octanedioyl carnitine [extracellular space]. Transport of suberyl carnitine into the extra cellular space, no gene assigned.
- L-Carnitine + Glutaryl-CoA mitochondria + H+ ⇌ Glutaryl Carnitine + CoA in the cytosol. Production of Glutaryl Carnitine, encoded by CPT1A or CPT1B or CPT1C.
- Glutaryl Carnitine [cytosol] → Glutaryl Carnitine [extracellular space]. Transport of Glutaryl Carnitine into the Extra Cellular Fluid, no gene assigned.
- 3-Hydroxyisovaleryl Coenzyme A + L-Carnitine ⇌ 3-Hydroxy-Isovaleryl Carnitine + CoA in the cytosol. (3-Hydroxyisovalerylcoa->3-Hydroxyisovalerylcarnitine), encoded by CPT1A or CPT1B or CPT1C.
- 3-Hydroxy-Isovaleryl Carnitine [cytosol] → 3-Hydroxy-Isovaleryl Carnitine [extracellular space]. Transport of 3-Hydroxy-Isovaleryl Carnitine into Extra Cellular Space, no gene assigned.
- Nonadecanoylcarnitine + CoA ⇌ Nonadecanoyl Coenzyme A + L-Carnitine in the cytosol. Carnitine O-Palmitoyltransferase, encoded by CPT1A or CPT1C or CPT1B.
- Nonadecanoyl Coenzyme A + H2O → Nonadecanoic Acid + CoA + H+ in the cytosol. Palmitoyl Coenzyme A Hydrolase, encoded by ACOT7 or ACOT2 or BAAT or ACOT4 or ACOT1 or ACOT6 or LOC344967.
- 11-cis-eicosenoyl-CoA + L-Carnitine ⇌ Eicosenoylcarnitine(9) + CoA in the cytosol. Carnitine O-Palmitoyltransferase, encoded by CPT1A or CPT1C or CPT1B.
- 8Z,11Z-Eicosadienoyl Coenzyme A + L-Carnitine ⇌ 8Z,11Z-Eicosadienoylcarnitine + CoA in the cytosol. Carnitine O-Palmitoyltransferase, encoded by CPT1A or CPT1C or CPT1B.
- 5Z,8Z,11Z-Eicosatrienoyl Coenzyme A + L-Carnitine ⇌ 5Z,8Z,11Z-Eicosatrienoylcarnitine + CoA in the cytosol. Carnitine O-Palmitoyltransferase, encoded by CPT1A or CPT1C or CPT1B.
- Heneicosanoylcarnitine + CoA ⇌ Heneicosanoyl Coenzyme A + L-Carnitine in the cytosol. Carnitine O-Palmitoyltransferase, encoded by CPT1A or CPT1C or CPT1B.
- Heneicosanoyl Coenzyme A + H2O → Heneicosanoic Acid + CoA + H+ in the cytosol. Palmitoyl Coenzyme A Hydrolase, encoded by ACOT7 or ACOT2 or BAAT or ACOT4 or ACOT1 or ACOT6 or LOC344967.
- Docosanoylcarnitine + CoA ⇌ L-Carnitine + Docosanoyl Coenzyme A in the cytosol. Carnitine O-Palmitoyltransferase, encoded by CPT1A or CPT1C or CPT1B.
- 11Z-Docosenoyl Coenzyme A + L-Carnitine ⇌ Docosenoylcarnitine(11) + CoA in the cytosol. Carnitine O-Palmitoyltransferase, encoded by CPT1A or CPT1C or CPT1B.
- 11Z,14Z,17Z-Eicosatrienoyl Coenzyme A + L-Carnitine ⇌ 11Z,14Z,17Z-Eicosatrienoylcarnitine + CoA in the cytosol. Carnitine O-Palmitoyltransferase, encoded by CPT1A or CPT1C or CPT1B.
- Dodecanoylcarnitine + CoA ⇌ L-Carnitine + Dodecanoyl-CoA (n-C12:0CoA) in the cytosol. Carnitine O-Palmitoyltransferase, encoded by CPT1A or CPT1C or CPT1B.
- Tetradecanoylcarnitine + CoA ⇌ L-Carnitine + Tetradecanoyl-CoA (n-C14:0CoA) in the cytosol. Carnitine O-Palmitoyltransferase, encoded by CPT1A or CPT1C or CPT1B.
- 9Z-Heptadecenoyl Coenzyme A + L-Carnitine ⇌ Heptadecenoylcarnitine(8) + CoA in the cytosol. Carnitine O-Palmitoyltransferase, encoded by CPT1A or CPT1C or CPT1B.
- 7Z-Octadecenoyl Coenzyme A + L-Carnitine ⇌ Octadecenoylcarnitine(11) + CoA in the cytosol. Carnitine O-Palmitoyltransferase, encoded by CPT1A or CPT1C or CPT1B.
- L-Carnitine + Linoelaidyl coenzyme A ⇌ CoA + Linoelaidyl carnitine in the cytosol. Carnitine O-palmitoyltransferase, encoded by CPT1B or CPT1B or CPT1B or CPT1C or CPT1A or CPT1B.
- Linoelaidyl carnitine [cytosol] ⇌ Linoelaidyl carnitine [mitochondria]. Transport into the mitochondria (carnitine), encoded by SLC25A20.
- L-Carnitine + Alpha-Linolenoyl-CoA ⇌ CoA + Alpha-linolenyl carnitine in the cytosol. Carnitine O-palmitoyltransferase, encoded by CPT1B or CPT1B or CPT1B or CPT1C or CPT1A or CPT1B.
- Alpha-linolenyl carnitine [cytosol] ⇌ Alpha-linolenyl carnitine [mitochondria]. Transport into the mitochondria (carnitine), encoded by SLC25A20.
- L-Carnitine + Gamma-linolenoyl-CoA ⇌ CoA + Gamma-linolenyl carnitine in the cytosol. Carnitine O-palmitoyltransferase, encoded by CPT1B or CPT1B or CPT1B or CPT1C or CPT1A or CPT1B.
- Gamma-linolenyl carnitine [cytosol] ⇌ Gamma-linolenyl carnitine [mitochondria]. Transport into the mitochondria (carnitine), encoded by SLC25A20.
- L-Carnitine + Pentadecanoyl Coenzyme A ⇌ CoA + Pendtadenoyl carnitine in the cytosol. Carnitine fatty-acyl transferase, encoded by CPT1B or CPT1B or CPT1B or CPT1A or CPT1C or CPT1B.
- Pendtadenoyl carnitine [cytosol] ⇌ Pendtadenoyl carnitine [mitochondria]. Pentadecanoate transport into the mitochondria, encoded by SLC25A20.
- Rtotal3coa c + L-Carnitine ⇌ Rtotal3crn c + CoA in the cytosol. Carnitine fatty-acyl transferase, encoded by CPT1B or CPT1B or CPT1B or CPT1A or CPT1C or CPT1B.
- Rtotal3crn c [cytosol] ⇌ Rtotal3crn c [mitochondria]. R group transport into the mitochondria, encoded by SLC25A20.
- L-Carnitine + Tetracosatetraenoyl coenzyme A ⇌ CoA + Tetracosatetraenoyl carnitine in the cytosol. Carnitine O-palmitoyltransferase, encoded by CPT1B or CPT1B or CPT1B or CPT1C or CPT1A or CPT1B.
- Tetracosatetraenoyl carnitine [cytosol] ⇌ Tetracosatetraenoyl carnitine [mitochondria]. Transport into the mitochondria (carnitine), encoded by SLC25A20.
- L-Carnitine + H+ + Malonyl CoA ⇌ Malonyl-Carnitin + CoA in the cytosol. Palmitoyl Coenzyme A:L-Carnitine O-Palmitoyltransferase, encoded by CPT1A and CPT2.
- 13Z,16Z,19Z-Docosatrienoyl Coenzyme A + L-Carnitine ⇌ 13Z,16Z,19Z-Docosatrienoylcarnitine + CoA in the cytosol. Carnitine O-Palmitoyltransferase, encoded by CPT1A or CPT1C or CPT1B.
- All-cis-10,13,16,19-docosatetraenoyl-CoA + L-Carnitine ⇌ 10Z,13Z,16Z,19Z-Docosatetraenoylcarnitine + CoA in the cytosol. Carnitine O-Palmitoyltransferase, encoded by CPT1A or CPT1C or CPT1B.
- Cis,cis,cis-10,13,16-docosatrienoyl-CoA + L-Carnitine ⇌ 10Z,13Z,16Z-Docosatrienoylcarnitine + CoA in the cytosol. Carnitine O-Palmitoyltransferase, encoded by CPT1A or CPT1C or CPT1B.
- H2O + Tetradecanoyl-CoA (n-C14:0CoA) → CoA + H+ + Tetradecanoate (n-C14:0) in the cytosol. Fatty-acid-CoA thioesterase (tetradecanoate) (EC 3.1.2.2), encoded by ACOT7 or ACOT2 or BAAT or ACOT4 or ACOT1 or ACOT6 or LOC344967.
- ATP + CoA + Tetradecanoate (n-C14:0) → AMP + Diphosphate + Tetradecanoyl-CoA (n-C14:0CoA) in the cytosol. Fatty acid  CoA ligase  tetradecanoate, encoded by ACSL3.

Subsystem: Fatty acid oxidation